# Talampanel (INN)
KEGG drug D02696

[Properties]
Formula: C19H19N3O3
Exact mass: 337.1426
Mol weight: 337.37

[Efficacy]
Antiepileptic, AMPA receptor antagonist

[Pathways of the targets]
Neuroactive ligand-receptor interaction (hsa04080)
Glutamatergic synapse (hsa04724)
Dopaminergic synapse (hsa04728)

[Classification]
Target-based classification of drugs > Ion channels > Ligand-gated ion channels > Glutamate (ionotropic), non-NMDA > GRIA

[Comment]
Same as: C13670

[Cross-references]
CAS: 161832-65-1
PubChem: 17396863
LigandBox: D02696
